Pathway figure: Complex interplay between GLP-1RAs and several cellular signaling pathways
Paper: Unlocking the multifaceted roles of GLP-1: Physiological functions and therapeutic potential. Tohada M. AL-Noshokaty, et al. Toxicol Rep. 2025 Jun;14(NA). PMC11795145, F2
Text mining of the figure suggests these Homo sapiens genes: GLP1R, PRRT2, PRKCA, PRKCB, PRKCD, PRKCE, PRKCG, PRKCH, PRKCI, PRKCQ, PRKCZ, PRKD3, MAPK1, MAPK3, MAPK11, MAPK12, MAPK13, MAPK14, MAPK8, MAPK9, MAPK10, PRKAA1, PRKAA2, PRKAB1, PRKAB2, PRKAG1, PRKAG2, PRKAG3, CAMP

Caption: The complex interplay between GLP-1RAs and several cellular signaling pathways. [AMPK: activated protein kinase; cAMP: cyclic adenine monophosphate; ERK 1/2: extracellular signal-regulated kinase 1/2; GLP-1R: Glucagon like peptide-1 receptor; MAPK: Mitogen-activated protein kinase; PKC: protein kinase C]
